Identifying and Targeting Prediction of the PI3K-AKT Signaling Pathway in Drug-Induced Thrombocytopenia in Infected Patients Receiving Linezolid Therapy: A Network Pharmacology-Based Analysis
Identifying and Targeting Prediction of the PI3K-AKT Signaling Pathway in Drug-Induced Thrombocytopenia in Infected Patients Receiving Linezolid Therapy: A Network Pharmacology-Based Analysis. Jiao Xie, et al. J Healthc Eng. 2022;2022:2282351. PMC9588367, F5

Plotting of drug-disease target network for linezolid-induced thrombocytopenia.

Candidate Homo sapiens genes, from OCR of the figure and alias matching: FANCI, TWNK, DGUOK, PPBP, RRM2B, MT-TM, MT-TK, RAD51, CASP7, CYP2C19, MT-TE, LRRK2, MT-TS2, KIT, PIK3C2A, KDR, CAT, CD38, F10, PIK3CG, TYMP, EPO, IL10, MT-CO2, ALB, POLG, SELE, RORC, IFNG, CYP3A4, F5, FLT1, CCL2, MTOR, PIK3CB, SYK, PIK3CD, AURKA, P2RX7, JAK2, PIK3CA, FLT3, IL6, NAAA, ERBB2, IDO1, ZAP70, ELANE, MT-ND6, CDK4, CDK2, STAT3, EGFR, MAPK14, ACHE, MT-CO3, CNR2, NLRP3, MT-CYB, PLAT, CYP2D6, CYP2C9
